Reaction: H+ + NADPH + O2 + 2-Hydroxycyclohexan-1-one <-> H2O + NADP+ + 1-Oxa-2-oxo-3-hydroxycycloheptane (SABIO-RK)